Mechanisms of iron-glucose metabolism cross-talk
Cross-Talk Between Iron and Glucose Metabolism in the Establishment of Disease Tolerance. Ana Rita Carlos, et al. Front Immunol. 2018;9:2498. PMC6218924, F4

Mechanisms of iron-glucose metabolism cross-talk. Iron and glucose can cross-talk via different mechanisms: (A) Glucose increases expression of hepcidin, inhibiting cellular iron export via ferroportin. (B) Iron acts via the production of ROS or via mitochondrial respiration and subsequent ATP production, to promote insulin exocytosis by the pancreatic β-cells. Insulin binding to the insulin receptor in target cells, e.g., hepatocytes, promotes cellular glucose import via the glucose transporter 2 (GLUT2), and glycolysis. (C) In the context of infection, glucose metabolism can be regulated by heme via a pathway that involves TLR4, but which has not yet been fully described. Heme interaction with the nuclear receptor Rev-erbα, downregulates the transcription of gluconeogenic genes including G6PC, the enzyme catalyzing the last step of gluconeogenesis. G6PC is also downregulated by iron produced via heme catabolism by HO-1, an inhibitory effect countered by ferritin.
